Protein malY (malY, b1622, UniProt P23256); also called Cystathionine beta-lyase malY, CBL, Beta-cystathionase, Cysteine lyase, Maltose regulon modulator

Organism: Escherichia coli K-12 MG1655
EC: 4.4.1.13
General function: Involved in transferase activity
Specific function: Acts as a beta-cystathionase and as a repressor of the maltose regulon

Reactions
L-Cysteine + Water => Pyruvic acid + Ammonia + Hydrogen sulfide + Hydrogen ion

Metabolites
2-Aminoacrylic acid; 2-aminoprop-2-enoate; Ammonia; Ammonium; Cystathionine; Homocysteine; Hydrogen ion; Hydrogen sulfide; L-Cystathionine; L-Cysteine; L-Cystine; L-Homocysteine; Pyruvic acid; Selenocystathionine; Selenohomocysteine; Water

Gene Ontology
Function: binding; catalytic activity; cofactor binding; pyridoxal phosphate binding; transferase activity; transferase activity, transferring nitrogenous groups
Process: biosynthetic process; metabolic process

References
PMID 9097039, PMID 9278503, PMID 10698925, PMID 16738553, PMID 1856179, PMID 7665481